ametantrone
Mus musculus, Comparative Toxicogenomics Database, MeSH C020182

Effects on cell and tissue processes:
- ametantrone results in decreased membrane lipid catabolic process, in Heart (PMID 6838527)
